# The Mannose 6-Phosphate Receptor (M6PR) Family (TC 9.B.247)

Transporter Classification Database family. Class 9: Incompletely Characterized Transport Systems; subclass 9.B: Putative transport proteins.

The Mannose 6-Phosphate Receptor (M6PR) Family

The two members of the P-type lectin family, the 46 kDa cation-dependent mannose 6-phosphate receptor (CD-MPR) and the 300 kDa cation-independent mannose 6-phosphate receptor (CI-MPR), are ubiquitously expressed throughout the animal kingdom and are distinguished from all other lectins by their ability to recognize phosphorylated mannose residues (Dahms et al. 2008). The best-characterized function of the MPRs is their ability to direct the delivery of approximately 60 different newly synthesized soluble lysosomal enzymes bearing mannose 6-phosphate (Man-6-P) on their N-linked oligosaccharides to the lysosome. In addition to its intracellular role in lysosome biogenesis, the CI-MPR, but not the CD-MPR, participates in a number of other biological processes by interacting with various molecules at the cell surface. The list of extracellular ligands recognized by this multifunctional receptor has grown to include a diverse spectrum of Man-6-P-containing proteins as well as several non-Man-6-P-containing ligands. Structural studies have provided a clearer view of how these two receptors use related, but yet distinct, approaches in the recognition of phosphomannosyl residues (Dahms et al. 2008).

The cation-dependent mannose 6-phosphate receptor (CD-MPR) is a two-pass type I membrane protein that functions to transport lysosomal enzymes displaying phosphomannosyl residues from the Golgi complex and the cell surface to the lysosome. This glycosylated protein contains three disulfide bridges in its 159-residue extracytoplasmic domain (Olson and Dahms 2018). The first TMS is N-terminal and is cleaved off, and the second is near the C-terminus of the protein. CD-M6PR is a P-type lectin that plays a crucial role in lysosomal enzyme transport, bacterial resistance, and viral entry. Liu et al. 2023 cloned and analyzed the ORF of the CD-M6PR gene from Crassostrea hongkongensis and named it ChCD-M6PR. Expression of the ChCD-M6PR gene was significantly up-regulated for a short time in response to Vibrio alginolyticus infection in the gill and hemocytes, while it was down-regulated in the gonads. The expression patterns of ChCD-M6PR also varied in other tissues. The 96 h cumulative mortality rate of Crassostrea hongkongensis infected with Vibrio alginolyticus after knockdown the ChCD-M6PR gene was significantly higher. Thus, ChCD-M6PR plays a crucial role in the immune response to Vibrio alginolyticus infection, and its tissue-specific expression patterns may be indicatitive of varied immune responses across tissues (Liu et al. 2023).